MNXR144083: RXN-8589.c

Reaction: diphosphate + alpha-cadinene = (2E,6E)-farnesyl diphosphate
Mass and charge balanced.
Compounds:
- diphosphate (MNXM11; chebi:33019), HO7P2, charge -3, SMILES [H]OP(=O)([O-])OP(=O)([O-])[O-]
- alpha-cadinene (MNXM723582; chebi:80749), C15H24, charge 0, SMILES CC1=C[C@@H]2[C@@H](CC1)C(C)=CC[C@H]2C(C)C
- (2E,6E)-farnesyl diphosphate (MNXM1363833; chebi:175763), C15H25O7P2, charge -3, SMILES CC(C)=CCC/C(C)=C/CC/C(C)=C/COP(=O)([O-])OP(=O)([O-])[O-]
EC numbers: 4.2.3; 4.2.3.-

The same reaction in each source database:
- MetaCyc RXN-8589: (2E,6E)-farnesyl diphosphate => (+)-alpha-cadinene + diphosphate
- Rhea 69444: (2E,6E)-farnesyl diphosphate = alpha-cadinene + diphosphate
- ModelSEED rxn25016 (RXN-8589.c): Farnesyldiphosphate = PPi + H+ + alpha-Cadinene
